Organism: Pseudomonas aeruginosa PAO1
Location: Outer Membrane Vesicle
Specific function: protein binding

Protein: conserved hypothetical protein (PA3801); also called yfgM